Organism: Homo sapiens

Regulation collected from pathway and interaction resources:
FGF8 (Fibroblast growth factor 8) acts on [this gene product] [CellTalkDB, ICELLNET, connectomeDB2020; PMID 23112089, 19920134]
FGF1 (Fibroblast growth factor 1) acts on [this gene product] [CellTalkDB, EMBRACE, Fantom5, STRING, iTALK; PMID 32196115]
FGF10 (Fibroblast growth factor 10) acts on [this gene product] [CellTalkDB, connectomeDB2020; PMID 19920134]
FGF2 (Fibroblast growth factor 2) acts on [this gene product] [CellTalkDB, Cellinker, EMBRACE, Fantom5, HPRD, Ramilowski2015, connectomeDB2020, iTALK; PMID 11418238]
FGF22 (Fibroblast growth factor 22) acts on [this gene product] [ICELLNET, connectomeDB2020; PMID 19920134]
FGF3 (Fibroblast growth factor 3) acts on [this gene product] [ICELLNET, connectomeDB2020; PMID 19920134]
FGF4 (Fibroblast growth factor 4) acts on [this gene product] [ICELLNET, connectomeDB2020; PMID 19920134]
GPC4 (Glypican-4) acts on [this gene product] [Cellinker; PMID 32589946]
GPC6 (Glypican-6) acts on [this gene product] [Cellinker; PMID 32589946]
NR0B2 (Nuclear receptor subfamily 0 group B member 2) acts on [this gene product] [Cellinker; PMID 23640895]
NRXN2 (Neurexin-2) acts on [this gene product] [Cellinker; PMID 32589946]
NRXN2 (Neurexin-2-beta) acts on [this gene product] [Cellinker; PMID 32589946]
NRXN3 (Neurexin-3-beta) acts on [this gene product] [Cellinker; PMID 32589946]
NRXN3 (Neurexin-3) acts on [this gene product] [Cellinker; PMID 32589946]
MYCN (N-myc proto-oncogene protein) induces transcription of [this gene product] [HTRI, HTRIdb, DoRothEA confidence D; PMID 16093321]
hsa-miR-210-3p targets the mRNA of [this gene product] [miRTarBase, ncRDeathDB; PMID 19782034, 21044961, 25639884]
hsa-miR-210-5p targets the mRNA of [this gene product] [ncRDeathDB; PMID 25639884]

Intercellular roles and location: adhesion, cell adhesion, cell surface, extracellular, intracellular, plasma membrane, plasma membrane transmembrane, receptor, transmembrane, transmembrane predicted

Target: FGFRL1
Identifier: Q8N441
Protein name: Fibroblast growth factor receptor-like 1